OptFlux repository model iAC560: *Lysine degradation
Organism: Leishmania major strain Friedlin
2 reactions and 3 genes.

1. 2-Oxoadipate:lipoamde 2-oxidoreductase(decarboxylating and acceptor-succinylating), EC 1.2.4.2
   2 Oxoadipate + H + Lipoamide <-> S glutaryldihydrolipoamide + CO2  (mitochondria)
   Genes: LmjF36.3470 or LmjF27.0880

2. Dihydrolipoamide S-succinyltransferase (Glutaryl-CoA), EC 2.3.1.61
   S glutaryldihydrolipoamide + Coenzyme A -> Dihydrolipoamide + Glutaryl CoA  (mitochondria)
   Genes: LmjF28.2420